eluforsen
Mus musculus, Comparative Toxicogenomics Database, MeSH C000708084

Effects on cell and tissue processes:
- [eluforsen results in increased activity of CFTR protein] which results in increased saliva secretion, in Saliva (PMID 31251792)
